Osteoblast signaling
Mus musculus pathway, WikiPathways WP238
Classified as: signaling pathway pertinent to development; osteoblast

Osteoblasts are specialized, terminally differentiated uninucleated cells responsible for bone formation. Their activity is tightly regulated by external stimuli, originating from e.g. the parathyroid glands, osteocytes, etc. 

Along with osteoclasts, which are responsible for bone degradation, osteoblasts are key regulators of the shape and volume of bone tissue.

Steps of the pathway (the order is not curated; it follows the arrows of the diagram):
1. Vitamin D -> RANK ligand (Tnfsf11)
2. Vitamin D -> Osteoprotegerin (Tnfrsf11b)
3. RANK ligand (Tnfsf11) -> Soluble RANK ligand
4. Osteoprotegerin (Tnfrsf11b) -> Osteoprotegerin (Tnfrsf11b)
5. PDGF-BB -> (PDGF Ra (Pdgfra), PDGF Rb (Pdgfrb))
6. (PDGF Ra (Pdgfra), PDGF Rb (Pdgfrb)) -> Osteoprotegerin (Tnfrsf11b)
7. (PDGF Ra (Pdgfra), PDGF Rb (Pdgfrb)) -| Osteocalcin (Bglap2)
8. Parathyroid hormone (Pth) -> PTH receptor (Pth1r)
9. PTH receptor (Pth1r) -> RANK ligand (Tnfsf11)
10. Vitamin D -> Osteocalcin (Bglap2)
11. Vitamin D -| Bone sialoprotein (Ankrd1)
12. Vitamin D -> FGF-23 (Fgf23)
13. Bone sialoprotein (Ankrd1) -> Bone sialoprotein (Ankrd1)
14. FGF-23 (Fgf23) -> FGF-23 (Fgf23)
15. Phosphate -| Collagen 1 (Col1a1)
16. PTH receptor (Pth1r) -| Collagen 1 (Col1a1)
17. (PDGF Ra (Pdgfra), PDGF Rb (Pdgfrb)) -| Collagen 1 (Col1a1)

Also drawn, without a connecting line: avb3 integrin; NPT3 (Slc17a2)

Gene products (11): Pth, Tnfrsf11b, Pdgfra, Tnfsf11, Ankrd1, Pth1r, Fgf23, Col1a1, Slc17a2, Bglap2, Pdgfrb

Small molecules: Sodium, Phosphate

Diagram labels: Osteoblast; Nucleus